Equation: D-glucosamine + ATP = D-glucosamine 6-phosphate + ADP + H(+)
Left side:
- D-glucosamine [2-ammonio-2-deoxy-D-glucopyranose]: CHEBI:58723; formula C6H14NO5, charge 1; SMILES [NH3+][C@H]1C(O)O[C@H](CO)[C@@H](O)[C@@H]1O
- ATP [ATP(4−)]: CHEBI:30616; formula C10H12N5O13P3, charge -4; SMILES Nc1ncnc2c1ncn2[C@@H]1O[C@H](COP(=O)([O-])OP(=O)([O-])OP(=O)([O-])[O-])[C@@H](O)[C@H]1O
Right side:
- D-glucosamine 6-phosphate [2-ammonio-2-deoxy-D-glucopyranose 6-phosphate(1−)]: CHEBI:58725; formula C6H13NO8P, charge -1; SMILES [NH3+][C@H]1C(O)O[C@H](COP(=O)([O-])[O-])[C@@H](O)[C@@H]1O
- ADP [ADP(3−)]: CHEBI:456216; formula C10H12N5O10P2, charge -3; SMILES Nc1ncnc2c1ncn2[C@@H]1O[C@H](COP(=O)([O-])OP(=O)([O-])[O-])[C@@H](O)[C@H]1O
- H(+) [hydron]: CHEBI:15378; formula H, charge 1; SMILES [H+]
Reaction SMILES (left to right): [NH3+][C@H]1C(O)O[C@H](CO)[C@@H](O)[C@@H]1O.NC1=NC=NC2=C1N=CN2[C@@H]1O[C@H](COP(=O)([O-])OP(=O)([O-])OP(=O)([O-])[O-])[C@@H](O)[C@H]1O>>[NH3+][C@H]1C(O)O[C@H](COP(=O)([O-])[O-])[C@@H](O)[C@@H]1O.NC1=NC=NC2=C1N=CN2[C@@H]1O[C@H](COP(=O)([O-])OP(=O)([O-])[O-])[C@@H](O)[C@H]1O.[H+]
Status: approved, chemically balanced.

Enzymes curated in Swiss-Prot (10 proteins, 10 organisms):
- Aspergillus niger: glkA (Q92407; physiological direction left-to-right; experimental; PMID:8856049)
- Candida albicans (strain SC5314 / ATCC MYA-2876) (Yeast): HXK1 (Q59RW5; physiological direction left-to-right; experimental; PMID:11298769)
- Homo sapiens (Human): HK1 (P19367; physiological direction left-to-right; experimental; PMID:27374331)
- Mycolicibacterium smegmatis (strain ATCC 700084 / mc(2)155) (Mycobacterium smegmatis): MSMEI_5186 (I7FJX8; experimental; PMID:31088917)
- Streptacidiphilus jiangxiensis: SAMN05414137_114149 (A0A1H7TQR5; experimental; PMID:31088917)
- Vibrio cholerae serotype O1 (strain ATCC 39315 / El Tor Inaba N16961): gspK (Q9KUA9; experimental; PMID:11850417)
- Bos taurus (Bovine): HK1 (P27595; physiological direction left-to-right; by similarity)
- Mus musculus (Mouse): Hk1 (P17710; physiological direction left-to-right; by similarity)
- Pongo abelii (Sumatran orangutan) (Pongo pygmaeus abelii): HK1 (Q5RC71; physiological direction left-to-right; by similarity)
- Rattus norvegicus (Rat): Hk1 (P05708; physiological direction left-to-right; by similarity)

Literature: PMID:13242546, PMID:11850417

Enzyme classification: EC 2.7.1.1, hexokinase; EC 2.7.1.8, glucosamine kinase
Gene Ontology function: GO:0047931 glucosamine kinase activity
Cross-references: MetaCyc GLUCOSAMINE-KINASE-RXN; KEGG R01961
Rhea entry RHEA:10948.
